Heterotrimeric GTP-binding protein coupled receptor signaling pathway (through_G_alpha_s,_cholera_toxin,_adenylate_cyclase_and_cAMP) ( GPCR signaling (cholera toxin) ) (part 11 of 13)
Source: INOH, through Pathway Commons. Organism: Homo sapiens.
The pairs below are inferred automatically from reactions and complexes. Any citations are for those, not for the pair itself. Where INOH names a whole class, such as kinases, every member is listed, tested or not.

Network:
- Found in complexes with one another: GRM2, SHH [PMID 14734786].
- Found in complexes with one another: GRM2, SST [PMID 14734786].
- Found in complexes with one another: GRM2, TAC1 [PMID 14734786].
- Found in complexes with one another: GRM2, TAC3 [PMID 14734786].
- Found in complexes with one another: GRM2, TGFA [PMID 14734786].
- Found in complexes with one another: GRM2, TGFB1 [PMID 14734786].
- Found in complexes with one another: GRM2, TGFB2 [PMID 14734786].
- Found in complexes with one another: GRM2, TGFB3 [PMID 14734786].
- Found in complexes with one another: GRM2, THPO [PMID 14734786].
- Found in complexes with one another: GRM2, TNF [PMID 14734786].
- Found in complexes with one another: GRM2, TNFSF10 [PMID 14734786].
- Found in complexes with one another: GRM2, TRH [PMID 14734786].
- Found in complexes with one another: GRM2, TSHB [PMID 14734786].
- Found in complexes with one another: GRM2, TXLNA [PMID 14734786].
- Found in complexes with one another: GRM2, VEGFA [PMID 14734786].
- Found in complexes with one another: GRM2, VEGFB [PMID 14734786].
- Found in complexes with one another: GRM2, VEGFC [PMID 14734786].
- Found in complexes with one another: GRM2, VEGFD [PMID 14734786].
- Found in complexes with one another: GRM2, VIP [PMID 14734786].
- Found in complexes with one another: GRM2, WNT1 [PMID 14734786].
- Found in complexes with one another: GRM2, WNT10A [PMID 14734786].
- Found in complexes with one another: GRM2, WNT10B [PMID 14734786].
- Found in complexes with one another: GRM2, WNT11 [PMID 14734786].
- Found in complexes with one another: GRM2, WNT16 [PMID 14734786].
- Found in complexes with one another: GRM2, WNT2 [PMID 14734786].
- Found in complexes with one another: GRM2, WNT2B [PMID 14734786].
- Found in complexes with one another: GRM2, WNT3 [PMID 14734786].
- Found in complexes with one another: GRM2, WNT3A [PMID 14734786].
- Found in complexes with one another: GRM2, WNT4 [PMID 14734786].
- Found in complexes with one another: GRM2, WNT5A [PMID 14734786].
- Found in complexes with one another: GRM2, WNT5B [PMID 14734786].
- Found in complexes with one another: GRM2, WNT6 [PMID 14734786].
- Found in complexes with one another: GRM2, WNT7A [PMID 14734786].
- Found in complexes with one another: GRM2, WNT7B [PMID 14734786].
- Found in complexes with one another: GRM2, WNT8A [PMID 14734786].
- Found in complexes with one another: GRM2, WNT8B [PMID 14734786].
- Found in complexes with one another: GRM2, WNT9A [PMID 14734786].
- Found in complexes with one another: GRM2, WNT9B [PMID 14734786].
- Found in complexes with one another: GNAS, GNB3, GNGT2, GRM3 [PMID 14734786].
- Found in complexes with one another: GNB5, GRM3 [PMID 14734786].
- Found in complexes with one another: AGT, GRM3 [PMID 14734786].
- Found in complexes with one another: AREG, GRM3 [PMID 14734786].
- Found in complexes with one another: AVP, GRM3 [PMID 14734786].
- Found in complexes with one another: BDNF, GRM3 [PMID 14734786].
- Found in complexes with one another: BMP10, GRM3 [PMID 14734786].
- Found in complexes with one another: BMP15, GRM3 [PMID 14734786].
- Found in complexes with one another: BMP2, GRM3 [PMID 14734786].
- Found in complexes with one another: BMP3, GRM3 [PMID 14734786].
- Found in complexes with one another: BMP4, GRM3 [PMID 14734786].
- Found in complexes with one another: BMP5, GRM3 [PMID 14734786].
- Found in complexes with one another: BMP6, GRM3 [PMID 14734786].
- Found in complexes with one another: BMP7, GRM3 [PMID 14734786].
- Found in complexes with one another: BMP8B, GRM3 [PMID 14734786].
- Found in complexes with one another: BTC, GRM3 [PMID 14734786].
- Found in complexes with one another: CALCA, GRM3 [PMID 14734786].
- Found in complexes with one another: CALCB, GRM3 [PMID 14734786].
- Found in complexes with one another: CCK, GRM3 [PMID 14734786].
- Found in complexes with one another: CD40LG, GRM3 [PMID 14734786].
- Found in complexes with one another: CD80, GRM3 [PMID 14734786].
- Found in complexes with one another: CD86, GRM3 [PMID 14734786].
- Found in complexes with one another: CGA, GRM3 [PMID 14734786].
- Found in complexes with one another: CRH, GRM3 [PMID 14734786].
- Found in complexes with one another: CSF2, GRM3 [PMID 14734786].
- Found in complexes with one another: CSF3, GRM3 [PMID 14734786].
- Found in complexes with one another: CXCL8, GRM3 [PMID 14734786].
- Found in complexes with one another: DBI, GRM3 [PMID 14734786].
- Found in complexes with one another: DHH, GRM3 [PMID 14734786].
- Found in complexes with one another: DLL1, GRM3 [PMID 14734786].
- Found in complexes with one another: DLL3, GRM3 [PMID 14734786].
- Found in complexes with one another: DLL4, GRM3 [PMID 14734786].
- Found in complexes with one another: EDN1, GRM3 [PMID 14734786].
- Found in complexes with one another: EDN2, GRM3 [PMID 14734786].
- Found in complexes with one another: EDN3, GRM3 [PMID 14734786].
- Found in complexes with one another: EGF, GRM3 [PMID 14734786].
- Found in complexes with one another: EPO, GRM3 [PMID 14734786].
- Found in complexes with one another: EREG, GRM3 [PMID 14734786].
- Found in complexes with one another: FASLG, GRM3 [PMID 14734786].
- Found in complexes with one another: FGF1, GRM3 [PMID 14734786].
- Found in complexes with one another: FGF10, GRM3 [PMID 14734786].
- Found in complexes with one another: FGF11, GRM3 [PMID 14734786].
- Found in complexes with one another: FGF13, GRM3 [PMID 14734786].
- Found in complexes with one another: FGF14, GRM3 [PMID 14734786].
- Found in complexes with one another: FGF16, GRM3 [PMID 14734786].
- Found in complexes with one another: FGF17, GRM3 [PMID 14734786].
- Found in complexes with one another: FGF18, GRM3 [PMID 14734786].
- Found in complexes with one another: FGF19, GRM3 [PMID 14734786].
- Found in complexes with one another: FGF2, GRM3 [PMID 14734786].
- Found in complexes with one another: FGF20, GRM3 [PMID 14734786].
- Found in complexes with one another: FGF21, GRM3 [PMID 14734786].
- Found in complexes with one another: FGF22, GRM3 [PMID 14734786].
- Found in complexes with one another: FGF23, GRM3 [PMID 14734786].
- Found in complexes with one another: FGF3, GRM3 [PMID 14734786].
- Found in complexes with one another: FGF4, GRM3 [PMID 14734786].
- Found in complexes with one another: FGF5, GRM3 [PMID 14734786].
- Found in complexes with one another: FGF6, GRM3 [PMID 14734786].
- Found in complexes with one another: FGF7, GRM3 [PMID 14734786].
- Found in complexes with one another: FGF8, GRM3 [PMID 14734786].
- Found in complexes with one another: FGF9, GRM3 [PMID 14734786].
- Found in complexes with one another: FSHB, GRM3 [PMID 14734786].
- Found in complexes with one another: GAL, GRM3 [PMID 14734786].
- Found in complexes with one another: GAST, GRM3 [PMID 14734786].
- Found in complexes with one another: GCG, GRM3 [PMID 14734786].
- Found in complexes with one another: GDF10, GRM3 [PMID 14734786].
- Found in complexes with one another: GDF11, GRM3 [PMID 14734786].
- Found in complexes with one another: GDF2, GRM3 [PMID 14734786].
- Found in complexes with one another: GDF3, GRM3 [PMID 14734786].
- Found in complexes with one another: GDF5, GRM3 [PMID 14734786].
- Found in complexes with one another: GDF6, GRM3 [PMID 14734786].
- Found in complexes with one another: GDF7, GRM3 [PMID 14734786].
- Found in complexes with one another: GDF9, GRM3 [PMID 14734786].
- Found in complexes with one another: GDNF, GRM3 [PMID 14734786].
- Found in complexes with one another: GH1, GRM3 [PMID 14734786].
- Found in complexes with one another: GHRH, GRM3 [PMID 14734786].
- Found in complexes with one another: GIP, GRM3 [PMID 14734786].
- Found in complexes with one another: GNRH1, GRM3 [PMID 14734786].
- Found in complexes with one another: GRM3, GRP [PMID 14734786].
- Found in complexes with one another: GRM3, HBEGF [PMID 14734786].
- Found in complexes with one another: GRM3, HGF [PMID 14734786].
- Found in complexes with one another: GRM3, IFNA1 [PMID 14734786].
- Found in complexes with one another: GRM3, IFNA10 [PMID 14734786].
- Found in complexes with one another: GRM3, IFNA13 [PMID 14734786].
- Found in complexes with one another: GRM3, IFNA14 [PMID 14734786].
- Found in complexes with one another: GRM3, IFNA16 [PMID 14734786].
- Found in complexes with one another: GRM3, IFNA17 [PMID 14734786].
- Found in complexes with one another: GRM3, IFNA2 [PMID 14734786].
- Found in complexes with one another: GRM3, IFNA21 [PMID 14734786].
- Found in complexes with one another: GRM3, IFNA4 [PMID 14734786].
- Found in complexes with one another: GRM3, IFNA5 [PMID 14734786].
- Found in complexes with one another: GRM3, IFNA6 [PMID 14734786].
- Found in complexes with one another: GRM3, IFNA7 [PMID 14734786].
- Found in complexes with one another: GRM3, IFNA8 [PMID 14734786].
- Found in complexes with one another: GRM3, IFNB1 [PMID 14734786].
- Found in complexes with one another: GRM3, IFNG [PMID 14734786].
- Found in complexes with one another: GRM3, IFNW1 [PMID 14734786].
- Found in complexes with one another: GRM3, IGF1 [PMID 14734786].
- Found in complexes with one another: GRM3, IGF2 [PMID 14734786].
- Found in complexes with one another: GRM3, IHH [PMID 14734786].
- Found in complexes with one another: GRM3, IL10 [PMID 14734786].
- Found in complexes with one another: GRM3, IL11 [PMID 14734786].
- Found in complexes with one another: GRM3, IL12A [PMID 14734786].
- Found in complexes with one another: GRM3, IL12B [PMID 14734786].
- Found in complexes with one another: GRM3, IL13 [PMID 14734786].
- Found in complexes with one another: GRM3, IL15 [PMID 14734786].
- Found in complexes with one another: GRM3, IL16 [PMID 14734786].
- Found in complexes with one another: GRM3, IL17A [PMID 14734786].
- Found in complexes with one another: GRM3, IL18 [PMID 14734786].
- Found in complexes with one another: GRM3, IL1A [PMID 14734786].
- Found in complexes with one another: GRM3, IL1B [PMID 14734786].
- Found in complexes with one another: GRM3, IL3 [PMID 14734786].
- Found in complexes with one another: GRM3, IL4 [PMID 14734786].
- Found in complexes with one another: GRM3, IL5 [PMID 14734786].
- Found in complexes with one another: GRM3, IL6 [PMID 14734786].
- Found in complexes with one another: GRM3, IL7 [PMID 14734786].
- Found in complexes with one another: GRM3, IL9 [PMID 14734786].
- Found in complexes with one another: GRM3, INHA [PMID 14734786].
- Found in complexes with one another: GRM3, INHBA [PMID 14734786].
- Found in complexes with one another: GRM3, INHBB [PMID 14734786].
- Found in complexes with one another: GRM3, INHBC [PMID 14734786].
- Found in complexes with one another: GRM3, INHBE [PMID 14734786].
- Found in complexes with one another: GRM3, INS [PMID 14734786].
- Found in complexes with one another: GRM3, JAG1 [PMID 14734786].
- Found in complexes with one another: GRM3, JAG2 [PMID 14734786].
- Found in complexes with one another: GRM3, KITLG [PMID 14734786].
- Found in complexes with one another: GRM3, KNG1 [PMID 14734786].
- Found in complexes with one another: GRM3, LEP [PMID 14734786].
- Found in complexes with one another: GRM3, LHB [PMID 14734786].
- Found in complexes with one another: GRM3, LIF [PMID 14734786].
- Found in complexes with one another: GRM3, LTA [PMID 14734786].
- Found in complexes with one another: GRM3, MLN [PMID 14734786].
- Found in complexes with one another: GRM3, MSTN [PMID 14734786].
- Found in complexes with one another: GRM3, NDP [PMID 14734786].
- Found in complexes with one another: GRM3, NGF [PMID 14734786].
- Found in complexes with one another: GRM3, NODAL [PMID 14734786].
- Found in complexes with one another: GRM3, NPPA [PMID 14734786].
- Found in complexes with one another: GRM3, NPY [PMID 14734786].
- Found in complexes with one another: GRM3, NRG1 [PMID 14734786].
- Found in complexes with one another: GRM3, NRG2 [PMID 14734786].
- Found in complexes with one another: GRM3, NRG3 [PMID 14734786].
- Found in complexes with one another: GRM3, NRG4 [PMID 14734786].
- Found in complexes with one another: GRM3, NTF3 [PMID 14734786].
- Found in complexes with one another: GRM3, NTF4 [PMID 14734786].
- Found in complexes with one another: GRM3, OXT [PMID 14734786].
- Found in complexes with one another: GRM3, PDGFA [PMID 14734786].
- Found in complexes with one another: GRM3, PDGFB [PMID 14734786].
- Found in complexes with one another: GRM3, POMC [PMID 14734786].
- Found in complexes with one another: GRM3, PPY [PMID 14734786].
- Found in complexes with one another: GRM3, PRL [PMID 14734786].
- Found in complexes with one another: GRM3, PRLH [PMID 14734786].
- Found in complexes with one another: GRM3, PYY [PMID 14734786].
- Found in complexes with one another: GRM3, SCT [PMID 14734786].
- Found in complexes with one another: GRM3, SHH [PMID 14734786].
- Found in complexes with one another: GRM3, SST [PMID 14734786].
- Found in complexes with one another: GRM3, TAC1 [PMID 14734786].
- Found in complexes with one another: GRM3, TAC3 [PMID 14734786].
- Found in complexes with one another: GRM3, TGFA [PMID 14734786].
- Found in complexes with one another: GRM3, TGFB1 [PMID 14734786].
- Found in complexes with one another: GRM3, TGFB2 [PMID 14734786].
- Found in complexes with one another: GRM3, TGFB3 [PMID 14734786].
- Found in complexes with one another: GRM3, THPO [PMID 14734786].
- Found in complexes with one another: GRM3, TNF [PMID 14734786].
- Found in complexes with one another: GRM3, TNFSF10 [PMID 14734786].
- Found in complexes with one another: GRM3, TRH [PMID 14734786].
- Found in complexes with one another: GRM3, TSHB [PMID 14734786].
- Found in complexes with one another: GRM3, TXLNA [PMID 14734786].
- Found in complexes with one another: GRM3, VEGFA [PMID 14734786].
- Found in complexes with one another: GRM3, VEGFB [PMID 14734786].
- Found in complexes with one another: GRM3, VEGFC [PMID 14734786].
- Found in complexes with one another: GRM3, VEGFD [PMID 14734786].
- Found in complexes with one another: GRM3, VIP [PMID 14734786].
- Found in complexes with one another: GRM3, WNT1 [PMID 14734786].
- Found in complexes with one another: GRM3, WNT10A [PMID 14734786].
- Found in complexes with one another: GRM3, WNT10B [PMID 14734786].
- Found in complexes with one another: GRM3, WNT11 [PMID 14734786].
- Found in complexes with one another: GRM3, WNT16 [PMID 14734786].
- Found in complexes with one another: GRM3, WNT2 [PMID 14734786].
- Found in complexes with one another: GRM3, WNT2B [PMID 14734786].
- Found in complexes with one another: GRM3, WNT3 [PMID 14734786].
- Found in complexes with one another: GRM3, WNT3A [PMID 14734786].
- Found in complexes with one another: GRM3, WNT4 [PMID 14734786].
- Found in complexes with one another: GRM3, WNT5A [PMID 14734786].
- Found in complexes with one another: GRM3, WNT5B [PMID 14734786].
- Found in complexes with one another: GRM3, WNT6 [PMID 14734786].
- Found in complexes with one another: GRM3, WNT7A [PMID 14734786].
- Found in complexes with one another: GRM3, WNT7B [PMID 14734786].
- Found in complexes with one another: GRM3, WNT8A [PMID 14734786].
- Found in complexes with one another: GRM3, WNT8B [PMID 14734786].
- Found in complexes with one another: GRM3, WNT9A [PMID 14734786].
- Found in complexes with one another: GRM3, WNT9B [PMID 14734786].
- Found in complexes with one another: GNAS, GNB3, GNGT2, GRM4 [PMID 14734786].
- Found in complexes with one another: GNB5, GRM4 [PMID 14734786].
- Found in complexes with one another: AGT, GRM4 [PMID 14734786].
- Found in complexes with one another: AREG, GRM4 [PMID 14734786].
- Found in complexes with one another: AVP, GRM4 [PMID 14734786].
- Found in complexes with one another: BDNF, GRM4 [PMID 14734786].
- Found in complexes with one another: BMP10, GRM4 [PMID 14734786].
- Found in complexes with one another: BMP15, GRM4 [PMID 14734786].
- Found in complexes with one another: BMP2, GRM4 [PMID 14734786].
- Found in complexes with one another: BMP3, GRM4 [PMID 14734786].
- Found in complexes with one another: BMP4, GRM4 [PMID 14734786].
- Found in complexes with one another: BMP5, GRM4 [PMID 14734786].
- Found in complexes with one another: BMP6, GRM4 [PMID 14734786].
- Found in complexes with one another: BMP7, GRM4 [PMID 14734786].
- Found in complexes with one another: BMP8B, GRM4 [PMID 14734786].
- Found in complexes with one another: BTC, GRM4 [PMID 14734786].
- Found in complexes with one another: CALCA, GRM4 [PMID 14734786].
- Found in complexes with one another: CALCB, GRM4 [PMID 14734786].
- Found in complexes with one another: CCK, GRM4 [PMID 14734786].
- Found in complexes with one another: CD40LG, GRM4 [PMID 14734786].
- Found in complexes with one another: CD80, GRM4 [PMID 14734786].
- Found in complexes with one another: CD86, GRM4 [PMID 14734786].
- Found in complexes with one another: CGA, GRM4 [PMID 14734786].
- Found in complexes with one another: CRH, GRM4 [PMID 14734786].
- Found in complexes with one another: CSF2, GRM4 [PMID 14734786].
- Found in complexes with one another: CSF3, GRM4 [PMID 14734786].
- Found in complexes with one another: CXCL8, GRM4 [PMID 14734786].
- Found in complexes with one another: DBI, GRM4 [PMID 14734786].
- Found in complexes with one another: DHH, GRM4 [PMID 14734786].
- Found in complexes with one another: DLL1, GRM4 [PMID 14734786].
- Found in complexes with one another: DLL3, GRM4 [PMID 14734786].
- Found in complexes with one another: DLL4, GRM4 [PMID 14734786].
- Found in complexes with one another: EDN1, GRM4 [PMID 14734786].
- Found in complexes with one another: EDN2, GRM4 [PMID 14734786].
- Found in complexes with one another: EDN3, GRM4 [PMID 14734786].
- Found in complexes with one another: EGF, GRM4 [PMID 14734786].
- Found in complexes with one another: EPO, GRM4 [PMID 14734786].
- Found in complexes with one another: EREG, GRM4 [PMID 14734786].
- Found in complexes with one another: FASLG, GRM4 [PMID 14734786].
- Found in complexes with one another: FGF1, GRM4 [PMID 14734786].
- Found in complexes with one another: FGF10, GRM4 [PMID 14734786].
- Found in complexes with one another: FGF11, GRM4 [PMID 14734786].
- Found in complexes with one another: FGF13, GRM4 [PMID 14734786].
- Found in complexes with one another: FGF14, GRM4 [PMID 14734786].
- Found in complexes with one another: FGF16, GRM4 [PMID 14734786].
- Found in complexes with one another: FGF17, GRM4 [PMID 14734786].
- Found in complexes with one another: FGF18, GRM4 [PMID 14734786].
- Found in complexes with one another: FGF19, GRM4 [PMID 14734786].
- Found in complexes with one another: FGF2, GRM4 [PMID 14734786].
- Found in complexes with one another: FGF20, GRM4 [PMID 14734786].
- Found in complexes with one another: FGF21, GRM4 [PMID 14734786].
- Found in complexes with one another: FGF22, GRM4 [PMID 14734786].
- Found in complexes with one another: FGF23, GRM4 [PMID 14734786].
- Found in complexes with one another: FGF3, GRM4 [PMID 14734786].
- Found in complexes with one another: FGF4, GRM4 [PMID 14734786].
- Found in complexes with one another: FGF5, GRM4 [PMID 14734786].
- Found in complexes with one another: FGF6, GRM4 [PMID 14734786].
- Found in complexes with one another: FGF7, GRM4 [PMID 14734786].
- Found in complexes with one another: FGF8, GRM4 [PMID 14734786].
- Found in complexes with one another: FGF9, GRM4 [PMID 14734786].
- Found in complexes with one another: FSHB, GRM4 [PMID 14734786].
- Found in complexes with one another: GAL, GRM4 [PMID 14734786].
- Found in complexes with one another: GAST, GRM4 [PMID 14734786].
- Found in complexes with one another: GCG, GRM4 [PMID 14734786].
- Found in complexes with one another: GDF10, GRM4 [PMID 14734786].
- Found in complexes with one another: GDF11, GRM4 [PMID 14734786].
- Found in complexes with one another: GDF2, GRM4 [PMID 14734786].
- Found in complexes with one another: GDF3, GRM4 [PMID 14734786].
- Found in complexes with one another: GDF5, GRM4 [PMID 14734786].
- Found in complexes with one another: GDF6, GRM4 [PMID 14734786].
- Found in complexes with one another: GDF7, GRM4 [PMID 14734786].
- Found in complexes with one another: GDF9, GRM4 [PMID 14734786].
- Found in complexes with one another: GDNF, GRM4 [PMID 14734786].
- Found in complexes with one another: GH1, GRM4 [PMID 14734786].
- Found in complexes with one another: GHRH, GRM4 [PMID 14734786].
- Found in complexes with one another: GIP, GRM4 [PMID 14734786].
- Found in complexes with one another: GNRH1, GRM4 [PMID 14734786].
- Found in complexes with one another: GRM4, GRP [PMID 14734786].
- Found in complexes with one another: GRM4, HBEGF [PMID 14734786].
- Found in complexes with one another: GRM4, HGF [PMID 14734786].
- Found in complexes with one another: GRM4, IFNA1 [PMID 14734786].
- Found in complexes with one another: GRM4, IFNA10 [PMID 14734786].
- Found in complexes with one another: GRM4, IFNA13 [PMID 14734786].
- Found in complexes with one another: GRM4, IFNA14 [PMID 14734786].
- Found in complexes with one another: GRM4, IFNA16 [PMID 14734786].
- Found in complexes with one another: GRM4, IFNA17 [PMID 14734786].
- Found in complexes with one another: GRM4, IFNA2 [PMID 14734786].
- Found in complexes with one another: GRM4, IFNA21 [PMID 14734786].
- Found in complexes with one another: GRM4, IFNA4 [PMID 14734786].
- Found in complexes with one another: GRM4, IFNA5 [PMID 14734786].
- Found in complexes with one another: GRM4, IFNA6 [PMID 14734786].
- Found in complexes with one another: GRM4, IFNA7 [PMID 14734786].
- Found in complexes with one another: GRM4, IFNA8 [PMID 14734786].
- Found in complexes with one another: GRM4, IFNB1 [PMID 14734786].
- Found in complexes with one another: GRM4, IFNG [PMID 14734786].
- Found in complexes with one another: GRM4, IFNW1 [PMID 14734786].
- Found in complexes with one another: GRM4, IGF1 [PMID 14734786].
- Found in complexes with one another: GRM4, IGF2 [PMID 14734786].
- Found in complexes with one another: GRM4, IHH [PMID 14734786].
- Found in complexes with one another: GRM4, IL10 [PMID 14734786].
- Found in complexes with one another: GRM4, IL11 [PMID 14734786].
- Found in complexes with one another: GRM4, IL12A [PMID 14734786].
- Found in complexes with one another: GRM4, IL12B [PMID 14734786].
- Found in complexes with one another: GRM4, IL13 [PMID 14734786].
- Found in complexes with one another: GRM4, IL15 [PMID 14734786].
- Found in complexes with one another: GRM4, IL16 [PMID 14734786].
- Found in complexes with one another: GRM4, IL17A [PMID 14734786].
- Found in complexes with one another: GRM4, IL18 [PMID 14734786].
- Found in complexes with one another: GRM4, IL1A [PMID 14734786].
- Found in complexes with one another: GRM4, IL1B [PMID 14734786].
- Found in complexes with one another: GRM4, IL3 [PMID 14734786].
- Found in complexes with one another: GRM4, IL4 [PMID 14734786].
- Found in complexes with one another: GRM4, IL5 [PMID 14734786].
- Found in complexes with one another: GRM4, IL6 [PMID 14734786].
- Found in complexes with one another: GRM4, IL7 [PMID 14734786].
- Found in complexes with one another: GRM4, IL9 [PMID 14734786].
- Found in complexes with one another: GRM4, INHA [PMID 14734786].
- Found in complexes with one another: GRM4, INHBA [PMID 14734786].
- Found in complexes with one another: GRM4, INHBB [PMID 14734786].
- Found in complexes with one another: GRM4, INHBC [PMID 14734786].
- Found in complexes with one another: GRM4, INHBE [PMID 14734786].
- Found in complexes with one another: GRM4, INS [PMID 14734786].
- Found in complexes with one another: GRM4, JAG1 [PMID 14734786].
- Found in complexes with one another: GRM4, JAG2 [PMID 14734786].
- Found in complexes with one another: GRM4, KITLG [PMID 14734786].
- Found in complexes with one another: GRM4, KNG1 [PMID 14734786].
- Found in complexes with one another: GRM4, LEP [PMID 14734786].
- Found in complexes with one another: GRM4, LHB [PMID 14734786].
- Found in complexes with one another: GRM4, LIF [PMID 14734786].
- Found in complexes with one another: GRM4, LTA [PMID 14734786].
- Found in complexes with one another: GRM4, MLN [PMID 14734786].
- Found in complexes with one another: GRM4, MSTN [PMID 14734786].
- Found in complexes with one another: GRM4, NDP [PMID 14734786].
- Found in complexes with one another: GRM4, NGF [PMID 14734786].
- Found in complexes with one another: GRM4, NODAL [PMID 14734786].
- Found in complexes with one another: GRM4, NPPA [PMID 14734786].
- Found in complexes with one another: GRM4, NPY [PMID 14734786].
- Found in complexes with one another: GRM4, NRG1 [PMID 14734786].
- Found in complexes with one another: GRM4, NRG2 [PMID 14734786].
- Found in complexes with one another: GRM4, NRG3 [PMID 14734786].
- Found in complexes with one another: GRM4, NRG4 [PMID 14734786].
- Found in complexes with one another: GRM4, NTF3 [PMID 14734786].
- Found in complexes with one another: GRM4, NTF4 [PMID 14734786].
- Found in complexes with one another: GRM4, OXT [PMID 14734786].
- Found in complexes with one another: GRM4, PDGFA [PMID 14734786].
- Found in complexes with one another: GRM4, PDGFB [PMID 14734786].
- Found in complexes with one another: GRM4, POMC [PMID 14734786].
- Found in complexes with one another: GRM4, PPY [PMID 14734786].
- Found in complexes with one another: GRM4, PRL [PMID 14734786].
- Found in complexes with one another: GRM4, PRLH [PMID 14734786].
- Found in complexes with one another: GRM4, PYY [PMID 14734786].
- Found in complexes with one another: GRM4, SCT [PMID 14734786].
- Found in complexes with one another: GRM4, SHH [PMID 14734786].
- Found in complexes with one another: GRM4, SST [PMID 14734786].
- Found in complexes with one another: GRM4, TAC1 [PMID 14734786].
- Found in complexes with one another: GRM4, TAC3 [PMID 14734786].
- Found in complexes with one another: GRM4, TGFA [PMID 14734786].
- Found in complexes with one another: GRM4, TGFB1 [PMID 14734786].
- Found in complexes with one another: GRM4, TGFB2 [PMID 14734786].
- Found in complexes with one another: GRM4, TGFB3 [PMID 14734786].
- Found in complexes with one another: GRM4, THPO [PMID 14734786].
- Found in complexes with one another: GRM4, TNF [PMID 14734786].
- Found in complexes with one another: GRM4, TNFSF10 [PMID 14734786].
- Found in complexes with one another: GRM4, TRH [PMID 14734786].
- Found in complexes with one another: GRM4, TSHB [PMID 14734786].
- Found in complexes with one another: GRM4, TXLNA [PMID 14734786].
- Found in complexes with one another: GRM4, VEGFA [PMID 14734786].
- Found in complexes with one another: GRM4, VEGFB [PMID 14734786].
- Found in complexes with one another: GRM4, VEGFC [PMID 14734786].
- Found in complexes with one another: GRM4, VEGFD [PMID 14734786].
- Found in complexes with one another: GRM4, VIP [PMID 14734786].
- Found in complexes with one another: GRM4, WNT1 [PMID 14734786].
- Found in complexes with one another: GRM4, WNT10A [PMID 14734786].
- Found in complexes with one another: GRM4, WNT10B [PMID 14734786].
- Found in complexes with one another: GRM4, WNT11 [PMID 14734786].
- Found in complexes with one another: GRM4, WNT16 [PMID 14734786].
- Found in complexes with one another: GRM4, WNT2 [PMID 14734786].
- Found in complexes with one another: GRM4, WNT2B [PMID 14734786].
- Found in complexes with one another: GRM4, WNT3 [PMID 14734786].
- Found in complexes with one another: GRM4, WNT3A [PMID 14734786].
- Found in complexes with one another: GRM4, WNT4 [PMID 14734786].
- Found in complexes with one another: GRM4, WNT5A [PMID 14734786].
- Found in complexes with one another: GRM4, WNT5B [PMID 14734786].
- Found in complexes with one another: GRM4, WNT6 [PMID 14734786].
- Found in complexes with one another: GRM4, WNT7A [PMID 14734786].
- Found in complexes with one another: GRM4, WNT7B [PMID 14734786].
- Found in complexes with one another: GRM4, WNT8A [PMID 14734786].
- Found in complexes with one another: GRM4, WNT8B [PMID 14734786].
- Found in complexes with one another: GRM4, WNT9A [PMID 14734786].
- Found in complexes with one another: GRM4, WNT9B [PMID 14734786].
- Found in complexes with one another: GNAS, GNB3, GNGT2, GRM5 [PMID 11672421, 14734786].
- Found in complexes with one another: GNB5, GRM5 [PMID 11672421, 14734786].
- Found in complexes with one another: AGT, GRM5 [PMID 14734786].
- Found in complexes with one another: AREG, GRM5 [PMID 14734786].
- Found in complexes with one another: AVP, GRM5 [PMID 14734786].
- Found in complexes with one another: BDNF, GRM5 [PMID 14734786].
- Found in complexes with one another: BMP10, GRM5 [PMID 14734786].
- Found in complexes with one another: BMP15, GRM5 [PMID 14734786].
- Found in complexes with one another: BMP2, GRM5 [PMID 14734786].
- Found in complexes with one another: BMP3, GRM5 [PMID 14734786].
- Found in complexes with one another: BMP4, GRM5 [PMID 14734786].
- Found in complexes with one another: BMP5, GRM5 [PMID 14734786].
- Found in complexes with one another: BMP6, GRM5 [PMID 14734786].
- Found in complexes with one another: BMP7, GRM5 [PMID 14734786].
- Found in complexes with one another: BMP8B, GRM5 [PMID 14734786].
- Found in complexes with one another: BTC, GRM5 [PMID 14734786].
- Found in complexes with one another: CALCA, GRM5 [PMID 14734786].
- Found in complexes with one another: CALCB, GRM5 [PMID 14734786].
- Found in complexes with one another: CCK, GRM5 [PMID 14734786].
- Found in complexes with one another: CD40LG, GRM5 [PMID 14734786].
- Found in complexes with one another: CD80, GRM5 [PMID 14734786].
- Found in complexes with one another: CD86, GRM5 [PMID 14734786].
- Found in complexes with one another: CGA, GRM5 [PMID 14734786].
- Found in complexes with one another: CRH, GRM5 [PMID 14734786].
- Found in complexes with one another: CSF2, GRM5 [PMID 14734786].
- Found in complexes with one another: CSF3, GRM5 [PMID 14734786].
- Found in complexes with one another: CXCL8, GRM5 [PMID 14734786].
- Found in complexes with one another: DBI, GRM5 [PMID 14734786].
- Found in complexes with one another: DHH, GRM5 [PMID 14734786].
- Found in complexes with one another: DLL1, GRM5 [PMID 14734786].
- Found in complexes with one another: DLL3, GRM5 [PMID 14734786].
- Found in complexes with one another: DLL4, GRM5 [PMID 14734786].
- Found in complexes with one another: EDN1, GRM5 [PMID 14734786].
- Found in complexes with one another: EDN2, GRM5 [PMID 14734786].
- Found in complexes with one another: EDN3, GRM5 [PMID 14734786].
- Found in complexes with one another: EGF, GRM5 [PMID 14734786].
- Found in complexes with one another: EPO, GRM5 [PMID 14734786].
- Found in complexes with one another: EREG, GRM5 [PMID 14734786].
- Found in complexes with one another: FASLG, GRM5 [PMID 14734786].